IL1RAPL1: pathway-derived functional interactions
Reactome functional interaction network. Organism: Homo sapiens.

- IL1RAPL1 acts on [activation, same complex, shared input] IL1F10.
- IL1RAPL1 is functionally linked, without direction, to [activation, inhibition] MAPK8.